Egtazic Acid
Mus musculus, Comparative Toxicogenomics Database, MeSH D004533

Interactions in context:
- Egtazic Acid inhibits the reaction [Cadmium Chloride results in increased phosphorylation of and results in increased activity of AKT1 protein] (PMID 21544200)
- Egtazic Acid inhibits the reaction [Paraoxon results in increased expression of CAPN1 protein] (PMID 26998625)
- Egtazic Acid inhibits the reaction [Paraoxon results in increased expression of CAPN2 protein] (PMID 26998625)
- Egtazic Acid inhibits the reaction [Paraoxon results in increased expression of and affects the activity of CASP12 protein] (PMID 26998625)
- Egtazic Acid inhibits the reaction [Paraoxon results in increased expression of CASP12 protein] (PMID 20079824)
- [1,2-bis(2-aminophenoxy)ethane-N,N,N',N'-tetraacetic acid co-treated with Egtazic Acid] inhibits the reaction [Cadmium results in increased cleavage of CASP3 protein] (PMID 29111403)
- Egtazic Acid inhibits the reaction [Cadmium results in increased cleavage of CASP3 protein] (PMID 29111403)
- Egtazic Acid inhibits the reaction [Paraoxon results in increased expression of and affects the activity of CASP3 protein] (PMID 26998625)
- [1,2-bis(2-aminophenoxy)ethane-N,N,N',N'-tetraacetic acid co-treated with Egtazic Acid] inhibits the reaction [Cadmium results in increased cleavage of CASP8 protein] (PMID 29111403)
- Egtazic Acid inhibits the reaction [Cadmium results in increased cleavage of CASP8 protein] (PMID 29111403)
- Egtazic Acid inhibits the reaction [deoxynivalenol results in increased secretion of CCK protein] (PMID 25787141)
- Egtazic Acid inhibits the reaction [cypermethrin results in increased expression of CGA mRNA] (PMID 28731686)
- Egtazic Acid inhibits the reaction [cypermethrin results in increased expression of CYP11A1 mRNA] (PMID 28731686, 35931855)
- [Egtazic Acid co-treated with 1,2-bis(2-aminophenoxy)ethane-N,N,N',N'-tetraacetic acid] inhibits the reaction [Cadmium results in increased expression of DDIT3 protein] (PMID 29111403)
- Egtazic Acid inhibits the reaction [Cadmium results in increased expression of DDIT3 protein] (PMID 29111403)
- Egtazic Acid inhibits the reaction [cypermethrin results in increased expression of EGR1 protein] (PMID 29149324)
- Egtazic Acid inhibits the reaction [Cadmium Chloride results in increased phosphorylation of EIF4EBP1 protein] (PMID 21544200)
- Egtazic Acid inhibits the reaction [cypermethrin results in increased expression of FOS protein] (PMID 29149324)
- Egtazic Acid inhibits the reaction [cypermethrin results in increased expression of FSHB mRNA] (PMID 28731686)
- Egtazic Acid inhibits the reaction [cypermethrin results in increased secretion of FSHB protein] (PMID 28731686)
- Egtazic Acid inhibits the reaction [deoxynivalenol results in increased secretion of GCG protein alternative form] (PMID 25787141)
- [Egtazic Acid co-treated with Paraoxon] results in increased expression of HSPA5 protein (PMID 26998625)
- Egtazic Acid inhibits the reaction [cypermethrin results in increased expression of JUN protein] (PMID 29149324)
- Egtazic Acid promotes the reaction [dexamethasone 21-methanesulfonate binds to KEAP1 protein] (PMID 15865434)
- Egtazic Acid inhibits the reaction [cypermethrin results in increased expression of LHB mRNA] (PMID 28731686)
- Egtazic Acid inhibits the reaction [cypermethrin results in increased secretion of LHB protein] (PMID 28731686)
- Egtazic Acid inhibits the reaction [Cadmium Chloride results in increased phosphorylation of and results in increased activity of MAPK1 protein] (PMID 21544200)
- Egtazic Acid inhibits the reaction [cypermethrin results in increased phosphorylation of and results in increased activity of MAPK1 protein] (PMID 29149324)
- Egtazic Acid inhibits the reaction [Cadmium Chloride results in increased phosphorylation of and results in increased activity of MAPK14 protein] (PMID 21544200)
- Egtazic Acid inhibits the reaction [Cadmium Chloride results in increased phosphorylation of and results in increased activity of MAPK3 protein] (PMID 21544200)
- Egtazic Acid inhibits the reaction [cypermethrin results in increased phosphorylation of and results in increased activity of MAPK3 protein] (PMID 29149324)
- Egtazic Acid inhibits the reaction [Cadmium Chloride results in increased phosphorylation of and results in increased activity of MAPK8 protein] (PMID 21544200)
- Egtazic Acid inhibits the reaction [Cadmium results in increased phosphorylation of MAPK8 protein] (PMID 15254339)
- Egtazic Acid inhibits the reaction [Cadmium Chloride results in increased phosphorylation of and results in increased activity of MAPK9 protein] (PMID 21544200)
- Egtazic Acid inhibits the reaction [Cadmium results in increased phosphorylation of MAPK9 protein] (PMID 15254339)
- Egtazic Acid inhibits the reaction [Cadmium Chloride results in increased phosphorylation of MTOR protein] (PMID 21544200)
- [1,2-bis(2-aminophenoxy)ethane-N,N,N',N'-tetraacetic acid co-treated with Egtazic Acid] inhibits the reaction [Cadmium results in increased cleavage of PARP1 protein] (PMID 29111403)
- Egtazic Acid inhibits the reaction [Cadmium results in increased cleavage of PARP1 protein] (PMID 29111403)
- Egtazic Acid inhibits the reaction [Tetradecanoylphorbol Acetate results in increased activity of PRKCA protein] (PMID 20172950)
- Egtazic Acid inhibits the reaction [cypermethrin results in increased phosphorylation of and results in increased activity of RAF1 protein] (PMID 29149324)
- Egtazic Acid inhibits the reaction [Cadmium Chloride results in increased phosphorylation of RPS6 protein] (PMID 21544200)
- Egtazic Acid inhibits the reaction [arsenite results in increased phosphorylation of and results in increased activity of RPS6KB1 protein] (PMID 14516795)
- Egtazic Acid inhibits the reaction [Cadmium Chloride results in increased phosphorylation of RPS6KB1 protein] (PMID 21544200)
- Egtazic Acid inhibits the reaction [Potassium Chloride results in increased secretion of SOD1 protein] (PMID 28085149)
- Egtazic Acid inhibits the reaction [cypermethrin results in increased expression of STAR mRNA] (PMID 28731686, 35931855)
- Egtazic Acid inhibits the reaction [Quercetin results in increased expression of STAR mRNA] (PMID 17332522)
- Egtazic Acid inhibits the reaction [TNF protein results in increased transport of Chlorides] (PMID 10783394)
- Egtazic Acid inhibits the reaction [TNF protein results in increased transport of Potassium] (PMID 10783394)

Effects on cell and tissue processes:
- [Egtazic Acid co-treated with 1,2-bis(2-aminophenoxy)ethane-N,N,N',N'-tetraacetic acid] inhibits the reaction [Cadmium results in increased apoptotic process], in RAW 264.7 Cells (PMID 29111403)
- Egtazic Acid inhibits the reaction [Cadmium results in increased apoptotic process], in RAW 264.7 Cells (PMID 29111403)
- [Egtazic Acid co-treated with EGF protein] results in increased branching involved in mammary gland duct morphogenesis, in Mammary Glands, Animal, Epithelial Cells (PMID 23212921)
- Egtazic Acid inhibits the reaction [Oxadiazoles analog inhibits the reaction [FGF2 protein results in increased branching involved in mammary gland duct morphogenesis]], in Mammary Glands, Animal, Epithelial Cells (PMID 23212921)
- Egtazic Acid inhibits the reaction [Tetrachlorodibenzodioxin inhibits the reaction [FGF2 protein results in increased branching involved in mammary gland duct morphogenesis]], in Mammary Glands, Animal, Epithelial Cells (PMID 23212921)
- Egtazic Acid inhibits the reaction [bisphenol A affects calcium ion homeostasis], in Hippocampus, Cell Line (PMID 18521933)
- Egtazic Acid inhibits the reaction [[cypermethrin affects calcium ion homeostasis] which results in increased abundance of Calcium], in Ovary (PMID 35931855)
- Egtazic Acid inhibits the reaction [tert-Butylhydroperoxide results in increased cell death], in Thymus Gland, Tumor Cells, Cultured (PMID 8031150)
- Egtazic Acid inhibits the reaction [Dimethyl Sulfoxide results in increased cell differentiation], in Erythrocytes, Abnormal, Tumor Cells, Cultured (PMID 6934526)
- Egtazic Acid results in decreased cell differentiation, in Erythrocytes, Abnormal, Tumor Cells, Cultured (PMID 7054181)
- Egtazic Acid inhibits the reaction [alpha-naphthoflavone results in decreased cell growth], in Hippocampus, Neurons, Cell Line (PMID 30508555)
- [1,2-bis(2-aminophenoxy)ethane-N,N,N',N'-tetraacetic acid co-treated with Egtazic Acid] inhibits the reaction [Cadmium results in decreased cell population proliferation], in RAW 264.7 Cells (PMID 29111403)
- Egtazic Acid inhibits the reaction [Cadmium results in decreased cell population proliferation], in RAW 264.7 Cells (PMID 29111403)
- Egtazic Acid inhibits the reaction [[1-palmitoyl-2-lysophosphatidylcholine affects cellular calcium ion homeostasis] which results in increased import of Calcium], in Microglia, Cell Line, Transformed (PMID 17437542)
- Egtazic Acid inhibits the reaction [TNF protein results in increased chloride transmembrane transport], in Hepatocytes, Cell Line (PMID 10783394)
- Egtazic Acid inhibits the reaction [[cypermethrin results in increased estrogen secretion] which results in increased secretion of Estradiol], in Ovary (PMID 35931855)
- Egtazic Acid inhibits the reaction [bisphenol A results in increased leukotriene biosynthetic process], in Bone Marrow, Mast Cells (PMID 23782309)
- Egtazic Acid inhibits the reaction [Ionomycin results in increased mast cell degranulation], in Bone Marrow, Mast Cells, Cells, Cultured (PMID 28823644)
- Egtazic Acid inhibits the reaction [cypermethrin results in increased positive regulation of calcium ion transmembrane transport via high voltage-gated calcium channel], in Gonadotrophs, Cell Line (PMID 29149324)
- Egtazic Acid inhibits the reaction [cypermethrin results in increased positive regulation of cytosolic calcium ion concentration], in Leydig Cells, Cells, Cultured (PMID 28731686)
- Egtazic Acid inhibits the reaction [cypermethrin results in increased positive regulation of cytosolic calcium ion concentration], in Pituitary Gland, Cells, Cultured (PMID 28731686)
- Egtazic Acid inhibits the reaction [cypermethrin results in increased positive regulation of ERK1 and ERK2 cascade], in Gonadotrophs, Cell Line (PMID 29149324)
- Egtazic Acid inhibits the reaction [TNF protein results in increased positive regulation of potassium ion transmembrane transport], in Hepatocytes, Cell Line (PMID 10783394)
- Egtazic Acid inhibits the reaction [Paraoxon results in increased positive regulation of release of cytochrome c from mitochondria], in Cell Line, Tumor (PMID 26998625)
- Egtazic Acid inhibits the reaction [Thapsigargin results in increased positive regulation of release of sequestered calcium ion into cytosol], in Neural Stem Cells, Cells, Cultured (PMID 24990931)
- Egtazic Acid inhibits the reaction [cypermethrin results in increased positive regulation of testosterone secretion], in Leydig Cells, Cells, Cultured (PMID 28731686)
- Egtazic Acid inhibits the reaction [bisphenol A results in increased reactive oxygen species metabolic process], in Hippocampus, Cell Line (PMID 18521933)
- Egtazic Acid inhibits the reaction [alpha-naphthoflavone affects regulation of mitochondrial membrane potential], in Hippocampus, Neurons, Cell Line (PMID 30508555)
- Egtazic Acid inhibits the reaction [[Thapsigargin co-treated with Calcium] results in increased store-operated calcium entry], in Neural Stem Cells, Cells, Cultured (PMID 24990931)
